Pathway figure: Red/green frameless arrows represent a promoting/inhibitory effect, while red/green framed arrows represent an increase/decrease in substances
Paper: Multi-Omics Research Accelerates the Clarification of the Formation Mechanism and the Influence of Leaf Color Variation in Tea (Camellia sinensis) Plants. Yan-Gen Fan, et al. Plants (Basel). 2024 Feb;13(3). PMC10857240, F3
Possible Homo sapiens genes, matched automatically to the figure's text: TNFSF14, ACOT11, PSEN2, TFF1, TAS2R64P, ATP5F1A, ATP5F1B, ATP5F1C, ATP5F1D, ATP5F1E, ATP5MK, ATP5ME, ATP5MF, ATP5MG, ATP5MJ, ATP5PB, ATP5PD, ATP5PF, ATP5PO, ATP5IF1, ATP5MC1, ATP5MC2, ATP5MC3, ATP8A2

Caption: Red/green frameless arrows represent a promoting/inhibitory effect, while red/green framed arrows represent an increase/decrease in substances. Substances surrounded with a dashed outline are in a free state. Compared to green varieties, chlorotic varieties are hindered in chlorophyll synthesis and degradation under strong light or low-temperature conditions, resulting in imbalanced carbon (C) and nitrogen (N) metabolism and reduced flavonoid content in the chlorotic leaves. Excess free nitrogen promotes the accumulation of free amino acids in chlorotic leaves. On the other hand, the loss of chloroplast structure and degradation of photosynthetic-chain-related proteins further increase the content of free amino acids in chlorotic leaves. In addition, the synthesis of fatty acids has also increased in chlorotic varieties. In purple varieties, low temperature or strong light enhances the expression of flavonoid-pathway-related genes, promoting the synthesis of more anthocyanins
